Lipoprotein biosynthesis (signal peptide cleavage) in Synechocystis sp. (strain ATCC 27184 / PCC 6803 / Kazusa)

Class: Protein modification

Member: Lipoprotein signal peptidase, gene lspA (slr1366), UniProt P73540, EC 3.4.23.36
  Release of signal peptides from bacterial membrane prolipoproteins. Hydrolyzes -Xaa-Yaa-Zaa-|-(S,diacylglyceryl)Cys-, in which Xaa is hydrophobic (preferably Leu), and Yaa (Ala or Ser) and Zaa (Gly or Ala) have small, neutral side chains.
  Location: Cell inner membrane; Multi-pass membrane protein
  Evidence for the pathway: by sequence model
